chitin degradation II (Vibrio)

Organisms with evidence: Nepenthes alata, Nepenthes rafflesiana, Serratia marcescens, Vibrio cholerae, Vibrio cholerae, Vibrio cholerae non-O1, Vibrio cholerae O1, Vibrio furnissii
Source: PlantCyc 17.0

Identifier: PWY-6902
Pathway class: Chitin Degradation; Glycan Pathways
Expected taxonomic range: Viridiplantae; Opisthokonta; Bacillota; Actinomycetota; Bacteroidota; Pseudomonadota
References: PMID 17933912, 11850417, 21607543, 16535505, 10913115, 8969204, 8969205, 8969209, 16878976, 17884842, 20009546, 11525511, 18183948

Summary:
General Background Chitin is the second most abundant biologically produced polymer (cellulose is the most abundant). Chitin is found in the cell walls of fungi, yeast and green algae, as well as the exoskeletons of crustaceans (including planktonic types) and insects. In the marine environment chitin is an abundant polysaccharide that is a source of carbon and nitrogen for marine organisms. Its degradation by several genera of marine chitinolytic bacteria is part of the cycling of nutrients in ocean water. In addition to ocean water, chitinase genes have been identified in bacteria from freshwater and saline lakes, estuaries, and soil. Within bacteria, the ability to degrade chitin appears to be limited to the Proteobacteria, Bacteroidetes, Actinobacteria and Firmicutes (in [PMID 17933912] and reviewed in [PMID 21607543]). Some bacterial species have been shown to contain multiple chitinase genes to efficiently utilize different forms of chitin and some of its by-products [PMID 16535505]. Chitin degradation is also important in the terrestrial environment where it is degraded by chitinolytic enzymes in plants, fungi, insects and mammals, as well as other bacteria. The pathway shown here is the beginning of the chitin catabolic pathway as studied in the family Vibrionaceae (the later part of the pathway is described in chitin derivatives degradation. However, since the enzymes EC 3.2.1.14, chitinase and EC 3.2.1.52, β-N-acetylhexosaminidase are also found in many other organisms, this segment of the pathway is potentially present in a wide taxonomic range. About This Pathway The chitin catabolic pathway has been studied in species of the genus Vibrio [PMID 1761533, 11850417, 17933912, 19553519]. The proposed pathway shown here for Vibrio cholerae and Vibrio furnissii involves a core set of genes that appear to be conserved in members of the family Vibrionaceae. The predicted gene functions are based on a combination of biochemical evidence in Vibrio species, microarray expression data, experimental evidence, and bioinformatic predictions [PMID 17933912]. Overall, chitin utilization is a highly complex process that has been divided into several stages (sensing, attachment, extracellular degradation, uptake and catabolism) and involves many genes [PMID 14699052, 14983042]. The overall pathway spans the extracellular space, periplasm, and cytosol. This pathway shows reactions that can occur in the extracellular space and periplasm, as proposed and summarized in [PMID 17933912]. The cytosolic reactions are shown in pathway chitin derivatives degradation as indicated by the pathway link. Several extracellular chitinases break down the chitin polymer into chitodextrins greater than two residues in length (N-acetyl-D-glucosamine oligosaccharides, GlcNAcn) [PMID 9791107, 14983042, 16535505]. These oligosaccharides are transported into the periplasm via a specific outer membrane known as chitoporin [PMID 10913115]. Any GlcNAc monomers (N-acetyl-D-glucosamine) or GlcNAc dimers (N,N'-diacetylchitobiose) are believed to enter via nonspecific outer membrane porins (not shown) [PMID 17933912]. In the periplasm, chitodextrinases [PMID 8969204] and β-N-acetylglucosaminidases [PMID 8969205] degrade the GlcNAc oligosaccharides to monomers and dimers. The dimer (N,N'-diacetylchitobiose) is transported across the inner membrane into the cytosol by an ABC-type transporter (as shown in pathway chitin derivatives degradation) [PMID 14699052, 8969203, 17933912]. The monomer (N-acetyl-D-glucosamine) can be transported across the inner membrane into the cytosol with concomitant phosphorylation to N-acetyl-D-glucosamine 6-phosphate by a PTSGlcNAc transporter (as shown in pathway chitin derivatives degradation) [PMID 8969209, 14699052, 17933912]. The Vibrio furnissii GlcNAc/Glc PTS permease has been partially characterized [PMID 8969209]. Although not shown in this pathway, it has been suggested that because some forms of natural chitin can contain deacetylated residues (see chitin deacetylase and [PMID 16878976]) partially deacetylated chitooligosaccharides might also be found in the periplasm ([PMID 17933912]). For example, the disaccharide GlcNAc-GlcN (N-acetyl-β-D-glucosaminyl-(1→4)-D-glucosamine) was proposed to be catabolized in the periplasm by a deacetylase (VC1280) [PMID 17933912]. However, the VC1280 enzyme (see chitin oligosaccharide deacetylase) was shown by [PMID 17884842] to be secreted into the extracellular medium. It was specific for the penultimate GlcNAc moiety at the nonreducing end of chitooligosaccharides, but its action on substrate GlcNAc-GlcN was not experimentally tested. If the proposed product (GlcN)2 (chitobiose) is present in the periplasm, it could undergo PTS transport into the cytosol with concomitant phosphorylation [PMID 14983042, 17933912] as shown in pathway chitin derivatives degradation. Some other Vibrio species such as Vibrio parahaemolyticus and Vibrio alginolyticus, contain a gene that encodes an extracellular chitin disaccharide deacetylase, EC 3.5.1.105 (see chitin oligosaccharide deacetylase and chitin disaccharide deacetylase for these organisms, respectively). These enzymes hydrolyze the acetamide bond at the reducing end residue of N,N'-diacetylchitobiose (the major hydrolysis product of extracellular chitinase) to produce extracellular GlcNAc-GlcN (N-acetyl-β-D-glucosaminyl-(1→4)-D-glucosamine). This latter compound has been shown in Vibrio parahaemolyticus to be a specific inducer of chitinolytic enzyme synthesis and also a chemotactic attractant in these organisms [PMID 19553519, 21575022]. Carnivorous Plants A few plants have specialized their physiology to consume and digest insects as a source of nutrients [PMID 20009546]. Several species of carnivorous plants are known, including Nepenthes, popularly known as the pitcher plant. These plants produce pitchers, specialized morphological adaptations geared to trap, retain and digest insects [PMID 21135573]. The pitchers contain a highly acidic fluid rich in digestive enzymes. Studies have shown that when a prey is trapped the pH in the pitcher fluid drops due to the activity of proton pumps [PMID 11525511]. Several enzymes have been reported in the pitcher fluid, including β-D-xylosidase, β-1,3-glucanase and chitinases. The chitinases are essential for the degradation of the hard chitin exteriors of the insect prey [PMID 18183948].

Reaction steps:
1. chitin + dioxygen + a reduced two electron carrier => [(1→4)-β-N-acetyl-D-glucosaminyl]ₙ-(1→4)-2-(acetylamino)-2-deoxy-D-glucono-1,5-lactone + a chitodextrin + an oxidized electron carrier + H2O (EC 1.14.99.53; RXN-18080)
   no enzyme is linked to this step in the database
2. chitin + H2O => 2 chitodextrin (EC 3.2.1.14; 3.2.1.14-RXN)
   enzyme: acidic endochitinase [Nepenthes rafflesiana], encoded by Chit1; evidence: PMID 21633084. Note: A cDNA clone was isolated from N. rafflesiana pitchers, expressed in a heterlogous host and characterized for its biochemical properties. The gene encoded an endochitinase with a conserved sequence typical of Class II plant endochitinases or family 18 of the glycoside hydrolases. This enzyme is secreted into the pitcher as a response to a signal of the presence of a prey in the picther.
   enzyme: endochitinase [Nepenthes alata], encoded by CHIT1; evidence: PMID 18183948. Note: A proteomic analysis of Nepenthes rafflesiana pitcher fluid was performed and the secreted proteins were separated by SDS-PAGE. The protein bands were detected by silver staining. In-gel tryptic digestion, followed by peptide sequencing and homology searches identified one of the proteins to be a chitinase
   enzyme: chitinase [Arabidopsis thaliana], encoded by AT3G12500
3. a chitodextrin [out] => a chitodextrin [in] (TRANS-RXN-323)
   no enzyme is linked to this step in the database
   follows step 1
4. a chitodextrin + n H2O => n N,N'-diacetylchitobiose + N,N',N''-triacetylchitotriose (EC 3.2.1.202; RXN-12623)
   no enzyme is linked to this step in the database
   follows step 1, 2
5. N,N',N''-triacetylchitotriose + H2O => N,N'-diacetylchitobiose + N-acetyl-D-glucosamine (EC 3.2.1.52; RXN-12626)
   no enzyme is linked to this step in the database
6. N,N'-diacetylchitobiose + H2O => 2 N-acetyl-D-glucosamine (EC 3.2.1.52; RXN-12625)
   no enzyme is linked to this step in the database
   follows step 4

Genes (3): Chit1, CHIT1, AT3G12500
